EC 6.3.1.9: trypanothione synthase (BRENDA) (part 3 of 3)
Reaction: glutathione + spermidine + ATP = glutathionylspermidine + ADP + phosphate

kcat:
- 1.3 s-1 for glutathione (pH 8.0, 25°C, recombinant enzyme); Leishmania donovani [Saudagar 2011]
- 1.8 s-1 for glutathione (recombinant enzyme, pH 8.0, 25°C, HEPES buffer, with spermidine); Trypanosoma brucei [Leroux 2013]
- 10 s-1 for N1-glutathionylspermidine; Crithidia fasciculata [Henderson 1990]
- 2 s-1 for glutathione (pH 7.7, 25°C, recombinant trypanothione synthase); Leishmania major [Oza 2005]
- 2.1 s-1 for glutathione (recombinant enzyme, pH 7.0, 37°C, phosphate buffer, with glutathionylspermidine); Trypanosoma brucei [Leroux 2013]
- 2.8 s-1 for glutathione (recombinant enzyme, pH 7.0, 37°C, phosphate buffer, with spermidine); Trypanosoma brucei [Leroux 2013]
- 2.8 s-1 for N1-(gamma-L-glutamyl-L-cysteinyl-glycyl)-spermidine (pH 8.0); Trypanosoma cruzi [Oza 2002]
- 24.3 s-1 for N8-glutathionylspermidine; Crithidia fasciculata [Henderson 1990]
- 28.6 s-1 for spermidine; Crithidia fasciculata [Henderson 1990]
- 5.2 s-1 for glutathione (recombinant enzyme, pH 8.0, 37°C, HEPES buffer, with spermidine); Trypanosoma brucei [Leroux 2013]
- 8.7 s-1 for glutathionylspermidine (pH 7.2, 25°C, recombinant trypanothione synthase); Crithidia fasciculata [Comini 2005]

Specific activity:
- 0.77 µmol/min/mg; Trypanosoma cruzi [Oza 2002]
- 2.1-2.2 µmol/min/mg (purified recombinant trypanothione synthase performing the trypanothione synthase reaction, average of the activity of recombinant enzymes expressed from different constructs, overview); Crithidia fasciculata [Comini 2005]

Function:
- binding sites for glutathione, ATP and two Mg2+ ions, molecular docking and molecular dynamics simulations, strructure modeling, detailed overview; Leishmania major [Koch 2013]
- docking study and structure homology modeling using Leishmania major TryS, PDB ID 2VOB, structure as template, overview; Trypanosoma cruzi [Vazquez 2017]
- the steady-state kinetic analysis discard a ping-pong mechanism; Trypanosoma brucei [Leroux 2013]
- malfunction (genetic knockout mutants of both alleles are not viable, chemical targeting of LiTRYS with a drug-like compound FS-554 also leads to parasite death); Leishmania infantum [Sousa 2014]
- metabolism (trypanothione dependent redox metabolism, overview. Trypanothione synthetase catalyzes the ligation of two molecules of gluthatione to one of spermidine using the energy provided by two ATP molecules. Trypanothione reductase maintains trypanothione in the reduced state at expenses of NADPH, which can be supplied by the oxidative phase of the pentose phosphate pathway via glucose 6-phosphate dehydrogenase); Trypanosoma cruzi, Leishmania infantum, Trypanosoma brucei brucei [Benitez 2016]
- metabolism (trypanothione synthetase (TryS) of thiol metabolic pathway is the sole enzyme responsible for the biosynthesis of trypanothione in Leishmania donovani); Leishmania donovani [Equbal 2014]
- metabolism (trypanothione synthetase catalyses the two-step biosynthesis of trypanothione from spermidine and glutathione); Leishmania major [Koch 2013]
- physiological function (culture of a tetracyclinedependent conditional double knockout cDKO parasites without tetracycline induction results in loss of trypanothione and accumulation of glutathione, followed by growth inhibition and cell lysis after 6 days. In the absence of inducer, cDKO cells are unable to infect mice, confirming that the enzyme is essential for virulence in vivo as well as in vitro); Trypanosoma brucei [Wyllie 2009]
- physiological function (in pathogenic trypanosomatids, a single enzyme, trypanothione synthetase (TryS), catalyzes trypanothione biosynthesis, which is indispensable for parasite survival. Reduced trypanothione is involved in multiple functions such as the detoxification of xenobiotics, cell proliferation, defense against oxidants and protein thiol-redox homeostasis); Trypanosoma cruzi, Leishmania infantum, Trypanosoma brucei brucei [Benitez 2016]
- physiological function (the enzyme is involved in Amp B resistance and during oxidative stress to help the parasites survival); Leishmania donovani [Equbal 2014]
- physiological function (trypanothione synthetase, EC 6.3.1.9, but not glutathionylspermidine synthetase, EC 6.3.1.8, is essential for Leishmania infantum); Leishmania infantum [Sousa 2014]

Expression:
- up-regulated (H2O2 treatment up to 0.150 mM for 8 hrs leads to 2fold increased expression of LdTryS probably to cope up with oxidative stress generated by H2O2. Stage-dependent up-regulation of trypanothione synthetase in amphotericin B resistant Leishmania donovani); Leishmania donovani [Equbal 2014]

Localisation:
- cytosol; Leishmania major [Oza 2005]
- cytosol (subcellular localization study, overview); Leishmania donovani [Equbal 2014]
- kinetoplast; Trypanosoma brucei [Ariyanayagam 2005]

Source tissue:
- in both life cycle stages of the parasite, the extracellular promastigotes residing in the insect vector and the intracellular amastigotes thriving in mammalian hosts. Expression of LiTRYS is detected throughout the Leishmania infantum life cycle; Leishmania infantum [Sousa 2014]
- stage-dependent expression and up-regulation of trypanothione synthetase in amphotericin B resistant Leishmania donovani. LdTryS is constitutively transcribed in the exponential as well as the stationary phase, the latter shows higher enzyme expression; Leishmania donovani [Equbal 2014]
- amastigote (LiTRYS is constitutively expressed in Leishmania infantum axenic amastigotes); Leishmania infantum [Sousa 2014]
- epimastigote; Trypanosoma cruzi [Vazquez 2017]
- promastigote; Leishmania donovani, Leishmania infantum [Saudagar 2011, Benitez 2016]
- promastigote (LdTryS is overexpressed 2fold in Amp B resistant and stationary phase promastigotes compared to sensitive strain and logarithmic phase, respectively); Leishmania donovani [Equbal 2014]
- promastigote (LiTRYS is constitutively expressed along Leishmania infantum promastigote growth); Leishmania infantum [Sousa 2014]

Variants:
- elimination of both LiTRYS alleles is not possible unless parasites are previously complemented with an episomal copy of the gene. Retention of extrachromosomal LiTRYS in the trys-/-/+TRYS line after several passages in culture; Leishmania infantum [Sousa 2014]
- enzyme downregulation leads to decreased growth rate of the parasite, increased H2O2 and tert-butylhydroperoxide sensitivity, enzyme knockdown leads to depletion of both trypanothione and glutathionylspermidine, and glutathione and polyamine accumulation, RNA interference method, overview; Trypanosoma brucei [Ariyanayagam 2005]
- enzyme downregulation leads to increased trypanocidic drug sensitivity, enzyme knockdown leads to depletion of both trypanothione and glutathionylspermidine and glutathione accumulation, RNA interference method, overview; Trypanosoma brucei [Comini 2004]
- introduction of the trypanothione synthetase and reductase genes from Trypanosoma cruzi into Escherichia coli results in decreased intracellular levels of reactive oxygen species. Escherichia coli genomic DNA is protected from radiation-induced DNA damage by 4.6fold in the presence of trypanothione compared to control bacteria. The transgenic Escherichia coli expressing trypanothione are 4.3fold more resistant to killing by 137Cs gamma-radiation; Trypanosoma cruzi [Fitzgerald 2010]
- C57A (functional synthetase devoid of amidase activity. In the presence of inducer, this line showed decreased growth in vitro and decreased virulence in vivo, indicating that the amidase function is not absolutely required for viability); Trypanosoma brucei [Wyllie 2009]
- C59A (mutant lacks the amidase activity, while the synthetase activity is similar to wild-type. Constructed for the production of trypanothione and trypanothione disulfide in >200 mg quantities. The protocol also allows the synthesis of related glutathione conjugates); Crithidia fasciculata [Comini 2009]
- DELTAN236 (unable to produce trypanothione); Leishmania major [Oza 2006]
- DELTAN250 (unable to produce trypanothione); Leishmania major [Oza 2006]
- R553E (site-directed mutagenesis); Crithidia fasciculata [Comini 2005]
- R553K (site-directed mutagenesis); Crithidia fasciculata [Comini 2005]
- R553L (site-directed mutagenesis); Crithidia fasciculata [Comini 2005]
- R553Q (site-directed mutagenesis); Crithidia fasciculata [Comini 2005]
- R613E (site-directed mutagenesis); Crithidia fasciculata [Comini 2005]
- R613K (site-directed mutagenesis); Crithidia fasciculata [Comini 2005]
- R613L (site-directed mutagenesis); Crithidia fasciculata [Comini 2005]
- R613Q (site-directed mutagenesis); Crithidia fasciculata [Comini 2005]

Subunits:
- in vivo a complex between EC 6.3.1.8 and EC 6.3.1.9 exists that persists during purification; Crithidia fasciculata [Smith 1992]
- secondary, tertiary, and domain structures, determined from three crystal forms, revealing two catalytic domains. The N-terminal domain, a cysteine, histidine-dependent amidohydrolase/peptidase amidase, is a papain-like cysteine protease, and the C-terminal synthetase domain displays an ATP-grasp family fold common to C:N ligases; Leishmania major [Fyfe 2008]
- x * 74500, recombinant detagged enzyme, SDS-PAGE; Leishmania donovani [Saudagar 2011]
- x * 79000, recombinant enzyme, SDS-PAGE; Leishmania infantum [Sousa 2014]
- x * 82000, SDS-PAGE; Crithidia fasciculata [Smith 1992]
- monomer (1 * 73560, deduced from nucleotide sequence); Trypanosoma cruzi [Oza 2002]
- monomer (1 * 73744, MALDI mass spectrometry); Trypanosoma cruzi [Oza 2002]
- monomer (1 * 74500, SDS-PAGE); Trypanosoma cruzi [Oza 2002]
- monomer (1 * 87000, SDS-PAGE); Crithidia fasciculata [Henderson 1990]

Molecular weight:
- 64000 Da (gel filtration); Trypanosoma cruzi [Oza 2002]
- 73560 Da (deduced from nucleotide sequence); Trypanosoma cruzi [Oza 2002]
- 73740 Da (MALDI mass spectrometry); Trypanosoma cruzi [Oza 2002]
- 73744 Da (1 * 73744, MALDI mass spectrometry); Trypanosoma cruzi [Oza 2002]
- 74500 Da (SDS-PAGE); Trypanosoma cruzi [Oza 2002]
- 74500 Da (x * 74500, recombinant detagged enzyme, SDS-PAGE); Leishmania donovani [Saudagar 2011]
- 81000 Da (gel filtration); Crithidia fasciculata [Henderson 1990]
- 82000 Da (x * 82000, SDS-PAGE); Crithidia fasciculata [Smith 1992]
- 87000 Da (1 * 87000, SDS-PAGE); Crithidia fasciculata [Henderson 1990]

pH optimum:
- 7 (reaction step 2, no activity at pH 8.0); Trypanosoma brucei [Leroux 2013]
- 7-8 (reaction step 1); Trypanosoma brucei [Leroux 2013]
- 7.2-7.5 (assay at); Crithidia fasciculata [Comini 2005]
- 7.4 (assay at); Trypanosoma cruzi, Leishmania infantum, Trypanosoma brucei brucei [Vazquez 2017, Sousa 2014, Benitez 2016]
- 7.5-7.8 (synthesis of both mono-glutathionylspermidine and di-glutathionylspermidine conjugates); Crithidia fasciculata [Henderson 1990]
- 8; Leishmania donovani [Saudagar 2011]
- 8-8.5; Leishmania donovani [Equbal 2014]
- 8.1; Trypanosoma cruzi [Oza 2002]
- 8.5 (with substrates glutathionylspermidine and spermidine); Leishmania major [Oza 2005]

pH range:
- 5-11 (inactive above or below); Leishmania donovani [Saudagar 2011]
- 5.5-10 (approx. 50% of maximal activity at pH 6.6 and pH 9.5 respectively); Trypanosoma cruzi [Oza 2002]
- 6-10 (activity range, profile overview); Leishmania donovani [Equbal 2014]

Temperature optimum:
- 22 °C (assay at room temperature); Leishmania infantum, Trypanosoma cruzi, Trypanosoma brucei brucei [Sousa 2014, Benitez 2016]
- 25 °C; Leishmania donovani [Saudagar 2011]
- 25 °C (assay at); Crithidia fasciculata, Leishmania major [Comini 2005, Oza 2005]
- 25-37 °C (assay at); Trypanosoma brucei [Leroux 2013]
- 30 °C (assay at); Leishmania donovani [Equbal 2014]
- 37 °C (assay at); Trypanosoma cruzi [Vazquez 2017]

Temperature range:
- 10-60 °C (residual activity above); Leishmania donovani [Saudagar 2011]

Stability:
- the C-terminal segment of the protein contributes to the amidase domain structure, and its loss likely destabilizes the fold; Leishmania major [Fyfe 2008]

Crystal structure:
- determination of three crystal forms, 18°C, hanging drop vapor diffusion method, 0.001 ml of protein solution is mixed with 0.001 ml of reservoir solution, for crystal form I were optimized to a reservoir of 1.4 M (NH4)2SO4, 100 mM HEPES, pH 7.0, 200 mM NaBr, crystal form II to 1.6 M (NH4)2SO4, 100 mM HEPES, pH 7.0, and 200 mM NaBr, and crystal form III to 14% polyethylene glycol 8000, 15% glycerol and 100 mM KCl, within 2 days, X-ray diffraction structure determination and analysis at 2.3-3.6 A resolution, modelling; Leishmania major [Fyfe 2008]
- hanging gamma-drop vapor diffusion method, structure of Leishmania major trypanothione synthetase-amidase, determined in three crystal forms, reveals two catalytic domains; Leishmania major [Fyfe 2008]

Cloning:
- DNA sequence determination and analysis, expression of wild-type enzyme and mutants in Escherichia coli as His-tagged or Nus-fusion proteins; Crithidia fasciculata [Comini 2005]
- DNA sequence determination, cloning and RNAi transfection, expression in Escherichia coli; Trypanosoma brucei [Ariyanayagam 2005]
- enzyme expression analysis, cloning and transfection of RNAi; Trypanosoma brucei [Comini 2004]
- expressed in Escherichia coli; Leishmania major [Oza 2006]
- expression in Escherichia coli; Trypanosoma cruzi [Fitzgerald 2010]
- expression in Escherichia coli and Saccharomyces cerevisiae; Crithidia fasciculata, Trypanosoma cruzi [Tetaud 1998, Oza 2002]
- expression of His-tagged enzyme in Escherichia coli strain BL21 star (DE3); Leishmania donovani [Saudagar 2011]
- gene TRS, recombinant expression of N-terminally His-tagged enzyme in Escherichia coli strains BL21(DE3) or Tuner (DE3); Trypanosoma cruzi [Benitez 2016]
- gene TRYS, DNA and amino acid sequence determination and analysis, phylogenetic analysis, expression of His-tagged enzyme in Escherichia coli; Leishmania major [Oza 2005]
- gene tryS, DNA and amino acid sequence determination and analysis, sequence comparisons, real-time PCR expression analysis, recombinant expression of His-tagged enzyme in Escherichia coli strain BL21(DE3); Leishmania donovani [Equbal 2014]
- gene tryS, recombinant expression in Escherichia coli strain BL21(DE3); Trypanosoma cruzi [Vazquez 2017]
- gene tryS, recombinant expression of N-terminally His-tagged enzyme in Escherichia coli strains BL21(DE3) or Tuner (DE3); Leishmania infantum, Trypanosoma brucei brucei [Benitez 2016]
- recombinant expression of His-tagged enzyme in Escherichia coli strain Tuner(DE3); Trypanosoma brucei [Leroux 2013]
- recombinant expression of His6-tagged enzyme in Escherichia coli strain Tuner (DE3) CodonPlus; Leishmania infantum [Sousa 2014]

Purification:
- ammonium sulfate, DEAE-cellulose, partially purified; Entamoeba histolytica, Crithidia luciliae [Ondarza 1999]
- recombinant enzyme from Escherichia coli strain BL21(DE3); Trypanosoma cruzi [Vazquez 2017]
- recombinant His-tagged enzyme from Escherichia coli by nickel affinity chromatography, dialysis, and ion exchange chromatography; Leishmania major [Oza 2005]
- recombinant His-tagged enzyme from Escherichia coli strain BL21 star (DE3) by nickel affinity chromatography and tag cleavage through thrombin; Leishmania donovani [Saudagar 2011]
- recombinant His-tagged enzyme from Escherichia coli strain BL21(DE3) by nickel affinity chromatography and gel filtration, followed by tag cleavage though thrombin, the tag is removed by benzamidine affinity chromatography, the purified enzyme is dialysed; Leishmania donovani [Equbal 2014]
- recombinant His-tagged enzyme from Escherichia coli strain Tuner(DE3) by nickel affinity chromatography and tag cleavage by tobacco etch virus protease, followed by a second nickel affinity chromatography; Trypanosoma brucei [Leroux 2013]
- recombinant His-tagged enzyme from Escherichia coli strains BL21(DE3) or Tuner (DE3) by affinity chromatography; Trypanosoma cruzi, Leishmania infantum, Trypanosoma brucei brucei [Benitez 2016]
- recombinant His-tagged TcTryS, Ni2+-affinity, anion exchange; Trypanosoma cruzi [Oza 2002]
- recombinant His-tagged wild-type enzyme and mutants from Escherichia coli by nickel affinity chromatography; Crithidia fasciculata [Comini 2005]
- recombinant His6-tagged enzyme from Escherichia coli strain Tuner (DE3) CodonPlus by nickel affinity chromatography and gel filtration; Leishmania infantum [Sousa 2014]

Application:
- enzyme TRYS is a valuable target for antiparasitic drug development; Leishmania infantum [Sousa 2014]
- drug development (the enzyme is a target for drug development); Trypanosoma brucei [Comini 2004]
- drug development (the enzyme is a target for drug development for treatment of human African trypanosomiasis caused by Trypanosoma brucei gambiense and rhodesiense); Trypanosoma brucei [Spinks 2012]
- drug development (trypanothione synthetase is a validated drug target); Leishmania donovani [Saudagar 2011]
- pharmacology (the enzyme would serve as a potential target for antiparasitic chemotherapy); Crithidia fasciculata [Nadeau 1995]
- synthesis (production of trypanothione and trypanothione disulfide in >200 mg quantities by mutant C59A lacking the amidase activity. The protocol also allows the synthesis of related glutathione conjugates); Crithidia fasciculata [Comini 2009]

Names used:
- LdTryS; Leishmania donovani [Equbal 2014]
- LiTRYS; Leishmania infantum [Sousa 2014, Benitez 2016]
- T(SH)2 synthetase; Entamoeba histolytica, Crithidia luciliae [Ondarza 1999]
- TbTryS; Trypanosoma brucei brucei [Benitez 2016]
- TcTryS; Trypanosoma cruzi [Oza 2002, Vazquez 2017, Benitez 2016]
- TRS; Trypanosoma cruzi [Benitez 2016]
- trypanothione synthase; Leishmania infantum [Sousa 2014]
- Trypanothione synthetase; Leishmania major, Leishmania donovani, Trypanosoma brucei [Oza 2006, Saudagar 2011, Spinks 2012, Leroux 2013, Koch 2013]
- trypanothione synthetase-amidase; Leishmania major [Fyfe 2008]
- trypanothione synthetase-amidase (bifunctional); Leishmania major [Fyfe 2008]
- TryS; Trypanosoma brucei, Crithidia fasciculata, Leishmania major, Leishmania donovani, Trypanosoma cruzi, Leishmania infantum, Trypanosoma brucei brucei [Ariyanayagam 2005, Comini 2004, Comini 2005, Oza 2005, Saudagar 2011, Spinks 2012, Leroux 2013, Koch 2013, Vazquez 2017, Sousa 2014, Benitez 2016, Equbal 2014]
- TryS (the enzyme has two domains: an ATP-dependent synthetase domain that generates the intermediate glutathionylspermidine and the final product trypanothione from glutathione and spermidine, and an amidase domain which can hydrolyse glutathionylspermidine and trypanothione to the original substrates); Leishmania major [Oza 2006]
- TSA; Leishmania major [Fyfe 2008]
- tyrS; Trypanosoma brucei brucei [Benitez 2016]

References:
[Nadeau 1995] Nadeau, K.C. Biochemical studies on protein folding chaperones (HSP90 and cyclophilin) and on trypanosomal enzymes (trypanothione and glutathionylspermidine synthetases) (heat shock protein) (1995), Diss. Abstr. Int. B, 56, 3744.
[Smith 1992] Smith, K.; Nadeau, K.; Bradley, M.; Walsh, C.; Fairlamb, A.H. Purification of glutathionylspermidine and trypanothione synthetase from Crithidia fasciculata (1992), Protein Sci., 1, 874-883.
[Tetaud 1998] Tetaud, E.; Manai, F.; Barrett, M.P.; Nadeau, K.; Walsh, C.T.; Fairlamb, A.H. Cloning and characterization of the two enzymes responsible for trypanothione biosynthesis in Crithidia fasciculata (1998), J. Biol. Chem., 273, 19383-19390.
[Henderson 1990] Henderson, G.B.; Yamaguchi, M.; Novoa, L.; Fairlamb, A.H.; Cerami, A. Biosynthesis of the trypanosomatid metabolite trypanothione: purification and characterization of trypanothione synthetase from Crithidia fasciculata (1990), Biochemistry, 29, 3924-3929.
[Ondarza 1999] Ondarza, R.N.; Hernandez, E.; Iturbe, A.; Hurtado, G.; Tamayo, E.M. Detection by HPLC of a trypanothione synthetase activity in vitro from Entamoeba histolytica (1999), Biotechnol. Appl. Biochem., 30, 41-45.
[Oza 2002] Oza, S.L.; Tetaud, E.; Ariyanayagam, M.R.; Warnon, S.S.; Fairlamb, A.H. A Single Enzyme Catalyses Formation of Trypanothione from Glutathione and Spermidine in Trypanosoma cruzi (2002), J. Biol. Chem., 277, 35853-35861.
[Ariyanayagam 2005] Ariyanayagam, M.R.; Oza, S.L.; Guther, M.L.S.; Fairlamb, A.H. Phenotypic analysis of trypanothione synthetase knockdown in the African trypanosome (2005), Biochem. J., 391, 425-432.
[Comini 2004] Comini, M.A.; Guerrero, S.A.; Haile, S.; Menge, U.; Lunsdorf, H.; Flohe, L. Valdiation of Trypanosoma brucei trypanothione synthetase as drug target (2004), Free Radic. Biol. Med., 36, 1289-1302.
[Comini 2005] Comini, M.; Menge, U.; Wissing, J.; Flohe, L. Trypanothione synthesis in Crithidia revisited (2005), J. Biol. Chem., 280, 6850-6860.
[Oza 2005] Oza, S.L.; Shaw, M.P.; Wyllie, S.; Fairlamb, A.H. Trypanothione biosynthesis in Leishmania major (2005), Mol. Biochem. Parasitol., 139, 107-116.
[Oza 2006] Oza, S.L.; Wyllie, S.; Fairlamb, A.H. Mapping the functional synthetase domain of trypanothione synthetase from Leishmania major (2006), Mol. Biochem. Parasitol., 149, 117-120.
[Fyfe 2008] Fyfe, P.K.; Oza, S.L.; Fairlamb, A.H.; Hunter, W.N. Leishmania trypanothione synthetase-amidase structure reveals a basis for regulation of conflicting synthetic and hydrolytic activities (2008), J. Biol. Chem., 283, 17672-17680.
[Comini 2009] Comini, M.A.; Dirdjaja, N.; Kaschel, M.; Krauth-Siegel, R.L. Preparative enzymatic synthesis of trypanothione and trypanothione analogues (2009), Int. J. Parasitol., 39, 1059-1062.
[Wyllie 2009] Wyllie, S.; Oza, S.L.; Patterson, S.; Spinks, D.; Thompson, S.; Fairlamb, A.H. Dissecting the essentiality of the bifunctional trypanothione synthetase-amidase in Trypanosoma brucei using chemical and genetic methods (2009), Mol. Microbiol., 74, 529-540.
[Fitzgerald 2010] Fitzgerald, M.P.; Madsen, J.M.; Coleman, M.C.; Teoh, M.L.; Westphal, S.G.; Spitz, D.R.; Radi, R.; Domann, F.E. Transgenic biosynthesis of trypanothione protects Escherichia coli from radiation-induced toxicity (2010), Radiat. Res., 174, 290-296.
[Saudagar 2011] Saudagar, P.; Dubey, V.K. Cloning, expression, characterization and inhibition studies on trypanothione synthetase, a drug target enzyme, from Leishmania donovani (2011), Biol. Chem., 392, 1113-1122.
[Spinks 2012] Spinks, D.; Torrie, L.S.; Thompson, S.; Harrison, J.R.; Frearson, J.A.; Read, K.D.; Fairlamb, A.H.; Wyatt, P.G.; Gilbert, I.H. Design, synthesis and biological evaluation of Trypanosoma brucei trypanothione synthetase inhibitors (2012), ChemMedChem, 7, 95-106.
[Leroux 2013] Leroux, A.E.; Haanstra, J.R.; Bakker, B.M.; Krauth-Siegel, R.L. Dissecting the catalytic mechanism of Trypanosoma brucei trypanothione synthetase by kinetic analysis and computational modeling (2013), J. Biol. Chem., 288, 23751-23764.
[Koch 2013] Koch, O.; Cappel, D.; Nocker, M.; Jaeger, T.; Flohe, L.; Sotriffer, C.A.; Selzer, P.M. Molecular dynamics reveal binding mode of glutathionylspermidine by trypanothione synthetase (2013), PLoS ONE, 8, e56788.
[Vazquez 2017] Vazquez, C.; Mejia-Tlachi, M.; Gonzalez-Chavez, Z.; Silva, A.; Rodriguez-Zavala, J.S.; Moreno-Sanchez, R.; Saavedra, E. Buthionine sulfoximine is a multitarget inhibitor of trypanothione synthesis in Trypanosoma cruzi (2017), FEBS Lett., 591, 3881-3894 .
[Sousa 2014] Sousa, A.F.; Gomes-Alves, A.G.; Benitez, D.; Comini, M.A.; Flohe, L.; Jaeger, T.; Passos, J.; Stuhlmann, F.; Tomas, A.M.; Castro, H. Genetic and chemical analyses reveal that trypanothione synthetase but not glutathionylspermidine synthetase is essential for Leishmania infantum (2014), Free Radic. Biol. Med., 73, 229-238 .
[Benitez 2016] Benitez, D.; Medeiros, A.; Fiestas, L.; Panozzo-Zenere, E.A.; Maiwald, F.; Prousis, K.C.; Roussaki, M.; Calogeropoulou, T.; Detsi, A.; Jaeger, T.; Sarlauskas, J.; Peterlin Masic, L.; Kunick, C.; Labadie, G.R.; Flohe, L.; Comini, M.A. Identification of novel chemical scaffolds inhibiting trypanothione synthetase from pathogenic trypanosomatids (2016), PLoS Negl. Trop. Dis., 10, e0004617 .
[Equbal 2014] Equbal, A.; Suman, S.S.; Anwar, S.; Singh, K.P.; Zaidi, A.; Sardar, A.H.; Das, P.; Ali, V. Stage-dependent expression and up-regulation of trypanothione synthetase in amphotericin B resistant Leishmania donovani (2014), PLoS ONE, 9, e97600 .